EC 3.2.1.77: mannan 1,2-(1,3)-alpha-mannosidase

Reaction catalysed:
- Hydrolysis of (1->2)- and (1->3)-linkages in yeast mannan, releasing mannose
Other names: exo-1,2-1,3-alpha-mannosidase
Comments:
- A 1,6-alpha-D-mannan backbone remains after action on Saccharomyces cerevisiae mannan.
- This is further attacked, but slowly.
Class: Hydrolases (EC 3.-.-.-) > Glycosylases (EC 3.2.-.-) > Glycosidases, i.e. enzymes hydrolyzing O- and S-glycosyl compounds (EC 3.2.1.-)
